Organism: Salmonella paratyphi C (strain RKS4594)

Sub-pathway: ADP-L-glycero-beta-D-manno-heptose from D-glycero-beta-D-manno-heptose 7-phosphate
Step 1 of 4: Bifunctional protein HldE, gene hldE (SPC_3276), UniProt C0PYX3, EC 2.7.1.167, 2.7.7.70
  D-glycero-beta-D-manno-heptose 7-phosphate + ATP = D-glycero-beta-D-manno-heptose 1,7-bisphosphate + ADP + H(+) [RHEA:27473]
  D-glycero-beta-D-manno-heptose 1-phosphate + ATP + H(+) = ADP-D-glycero-beta-D-manno-heptose + diphosphate [RHEA:27465]
  Function: Catalyzes the phosphorylation of D-glycero-D-manno-heptose 7-phosphate at the C-1 position to selectively form D-glycero-beta-D-manno-heptose-1,7-bisphosphate.
  Function: Catalyzes the ADP transfer from ATP to D-glycero-beta-D-manno-heptose 1-phosphate, yielding ADP-D-glycero-beta-D-manno-heptose.
  Evidence for the pathway: by sequence model
Step 3 of 4: Bifunctional protein HldE, gene hldE (SPC_3276), UniProt C0PYX3, EC 2.7.1.167, 2.7.7.70
  D-glycero-beta-D-manno-heptose 7-phosphate + ATP = D-glycero-beta-D-manno-heptose 1,7-bisphosphate + ADP + H(+) [RHEA:27473]
  D-glycero-beta-D-manno-heptose 1-phosphate + ATP + H(+) = ADP-D-glycero-beta-D-manno-heptose + diphosphate [RHEA:27465]
  Function: Catalyzes the phosphorylation of D-glycero-D-manno-heptose 7-phosphate at the C-1 position to selectively form D-glycero-beta-D-manno-heptose-1,7-bisphosphate.
  Function: Catalyzes the ADP transfer from ATP to D-glycero-beta-D-manno-heptose 1-phosphate, yielding ADP-D-glycero-beta-D-manno-heptose.
  Evidence for the pathway: by sequence model
Step 4 of 4: ADP-L-glycero-D-manno-heptose-6-epimerase, gene hldD (SPC_3792), UniProt C0Q1V2, EC 5.1.3.20
  ADP-D-glycero-beta-D-manno-heptose = ADP-L-glycero-beta-D-manno-heptose [RHEA:17577]
  Cofactors: NADP(+)
  Function: Catalyzes the interconversion between ADP-D-glycero-beta-D-manno-heptose and ADP-L-glycero-beta-D-manno-heptose via an epimerization at carbon 6 of the heptose.
  Evidence for the pathway: by sequence model

Pathway: ADP-L-glycero-beta-D-manno-heptose biosynthesis (nucleotide-sugar biosynthesis) in Salmonella paratyphi C (strain RKS4594).
